MNXR183139: reaction in the MetaNetX namespace

Reaction: (4dGlc)1(GalA)1 = 2 4-deoxy-L-threo-hex-4-enopyranuronate
Not balanced or not checked.

The same reaction in each source database:
- ModelSEED rxn39675: (4dGlc)1(GalA)1 = 2 5-Dehydro-4-deoxy-D-glucuronate
